Regulated entity: Protein_aggregates
Type: phenotype
Organism: Homo sapiens
Identifier: SIGNOR-PH142

Curated causal relations that act on it:
1. Autophagy (phenotype) up-regulates Protein_aggregates (phenotype) (indirect).
  Evidence (PMID 32218723): In many neurodegenerative conditions protein aggregation may occurs without specific GOF mutations in genes encoding aggregate-prone proteins. In these conditions protein aggregation is associated to the decline of cellular degradative functions, specifically of the autophagy-lysosomal pathway (ALP) (Figure 1).
2. FUS (RNA-binding protein FUS) up-regulates the quantity of Protein_aggregates (phenotype) (indirect).
  Evidence (PMID 22051914; Homo sapiens, motoneuron): Similarly, cytoplasmic inclu- sions containing mutant fused in sarcoma (FUS) protein have been observed in some patients with FUS-related FALS.
3. OPTN (Optineurin) up-regulates Protein_aggregates (phenotype) (indirect).
  Evidence (PMID 27181519): Optineurin and TBK1 have also been discovered co-localizing in protein aggregates, and the phosphorylation of optineurin at serine 177 has been shown to be critical to its function in mediating clearance of aggregated proteins via autophagy
4. SOD1 (Superoxide dismutase [Cu-Zn]) up-regulates the quantity of Protein_aggregates (phenotype) (indirect).
  Evidence (PMID 22051914; Homo sapiens, motoneuron): SOD1 inclusions are found in motor neurons of patients with FALS,
5. SOD1 (Superoxide dismutase [Cu-Zn]) up-regulates Protein_aggregates (phenotype).
  Evidence (PMID 29371591; Mus musculus, NSC-34 cell; P00441:p.Gly94Ala (mutation causing interaction); P00441:p.Gly86Arg (mutation causing interaction)): Incubating SOD1G93A or SOD1G85R, another well-established misfolded SOD1 mutant, in the absence of recombinant MIF resulted in an exponential increase in thioflavin T (ThT) fluorescence (which correlates with amyloid aggregate formation)
6. TARDBP (TAR DNA-binding protein 43) up-regulates the quantity of Protein_aggregates (phenotype) (indirect).
  Evidence (PMID 22051914; Homo sapiens, motoneuron): Pathological protein aggregates, identified as compact or skein-like ubiquitinated inclusions, are a cardinal feature of ALS.4–6 The identification of TDP-43 as the major protein constituent of these inclusions initi- ated a major shift in our understanding of the patho- biology of ALS
7. Unfolded_Proteins (stimulus) up-regulates Protein_aggregates (phenotype) (indirect).
  Evidence (PMID 9502314): Inclusion body formation and other aggregates formed during protein folding have been assumed to arise from hydrophobic aggregation of the unfolded or denatured states